Pathway figure: Schematic representation of the cholesterol pathway and of the mediation of sterol metabolites (ubiquinone) in mitochondrial respiratory function (Complex I–IV) in response to the inflammation signal
Paper: Innovative Target Therapies Are Able to Block the Inflammation Associated with Dysfunction of the Cholesterol Biosynthesis Pathway. Annalisa Marcuzzi, et al. Int J Mol Sci. 2016 Jan;17(1):47. PMC4730292, F2

Caption: Schematic representation of the cholesterol pathway and of the mediation of sterol metabolites (ubiquinone) in mitochondrial respiratory function (Complex I–IV) in response to the inflammation signal. Inhibitors of CP and MTAse (as MitoQ) are indicated in capital and red characters: statins, aminobisphosphonate, squalene synthase and farnesyltransferase inhibitors. The block of CP leads to the activation of the NLRP3 inflammasome and consequently IL-1β through mitochondrial signals.
